Organism: Homo sapiens
Source: miRTarBase
Content: experimentally tested microRNA to target interactions; genes are those of the organism named

Repressed targets with strong evidence (12):
- AGTR1 (angiotensin II receptor type 1): Luciferase reporter assay, Western blot (site UUUGUGGUAAAAAGAUUAUAUAU, UUAAAAUCUGGCAAAGUUAUAUU); PMID 25646808
- CCNB1 (cyclin B1): Luciferase reporter assay, qRT-PCR; PMID 26125663
- HES1 (hes family bHLH transcription factor 1): Immunofluorescence, Microarray, qRT-PCR, Western blot; PMID 25998143
- HEY1 (hes related family bHLH transcription factor with YRPW motif 1): Immunofluorescence, Microarray, qRT-PCR, Western blot; PMID 25998143
- JAG1 (jagged canonical Notch ligand 1): Immunofluorescence, Microarray, qRT-PCR, Western blot; PMID 25998143
- JAG2 (jagged canonical Notch ligand 2): Immunofluorescence, Microarray, qRT-PCR, Western blot; PMID 25998143
- MDM2 (MDM2 proto-oncogene): Luciferase reporter assay, qRT-PCR, Western blot (site CUGUCUAUAAGAGAAUUAUAUA, CUGUCUAUAAGAGAAAAUAUAA); PMID 25136862
- MET (MET proto-oncogene, receptor tyrosine kinase): Luciferase reporter assay, qRT-PCR, Western blot (site cguaaaCAUUUAAAGUGUUAUAUu); PMID 22750473
- MSX2 (msh homeobox 2): Luciferase reporter assay, Western blotting, Immunohistochemistry (IHC), qRT-PCR; PMID 33209671
- NOTCH1 (notch receptor 1): Immunofluorescence, Microarray, qRT-PCR, Western blot; PMID 25998143
- PLAGL1 (PLAG1 like zinc finger 1): Luciferase reporter assay, Western blotting, Northern blotting, qRT-PCR, Flow cytometry; PMID 32032531
- SNAI1 (snail family transcriptional repressor 1): Luciferase reporter assay, qRT-PCR, Western blot; PMID 27221455

Weak evidence from HITS-CLIP, PMID 19536157 (1):
- DOK6 (docking protein 6)

Weak evidence from HITS-CLIP, PMID 21572407 (15):
- ADD2 (adducin 2)
- CERCAM (cerebral endothelial cell adhesion molecule)
- CXCL5 (C-X-C motif chemokine ligand 5)
- HHIP (hedgehog interacting protein)
- IGFBP1 (insulin like growth factor binding protein 1)
- MCAM (melanoma cell adhesion molecule)
- MFAP5 (microfibril associated protein 5)
- MOSMO (modulator of smoothened)
- PRRC2C (proline rich coiled-coil 2C)
- SIK3 (SIK family kinase 3)
- TTYH3 (tweety family member 3)
- XRCC3 (X-ray repair cross complementing 3)
- ZBTB7A (zinc finger and BTB domain containing 7A)
- ZNF551 (zinc finger protein 551)
- ZNF850 (zinc finger protein 850)

Weak evidence from HITS-CLIP, PMID 23313552 (7):
- ATP6V1G1 (ATPase H+ transporting V1 subunit G1)
- DNAJB9 (DnaJ heat shock protein family (Hsp40) member B9)
- EOGT (EGF domain specific O-linked N-acetylglucosamine transferase)
- MMGT1 (membrane magnesium transporter 1)
- OCRL (OCRL inositol polyphosphate-5-phosphatase)
- SNX2 (sorting nexin 2)
- ZFAND1 (zinc finger AN1-type containing 1)

Weak evidence from HITS-CLIP, PMID 23824327 (9):
- BNC2 (basonuclin zinc finger protein 2)
- CHEK1 (checkpoint kinase 1)
- CKAP2L (cytoskeleton associated protein 2L)
- DUSP10 (dual specificity phosphatase 10)
- GDNF (glial cell derived neurotrophic factor)
- MPEG1 (macrophage expressed 1)
- SOD2 (superoxide dismutase 2)
- TRIP10 (thyroid hormone receptor interactor 10)
- ZNF319 (zinc finger protein 319)

Weak evidence from HITS-CLIP, PMID 24906430 (1):
HPS3

Weak evidence from HITS-CLIP, PMID 27418678 (2):
- GINM1 (glycosylated integral membrane protein 1)
- NSL1 (NSL1 component of MIS12 kinetochore complex)

Weak evidence from PAR-CLIP, HITS-CLIP, PMID 21572407 (6):
GLRX2 MSI2 FOXL1 ACSL4 PPP2R5E BACH2

Weak evidence from PAR-CLIP, PMID 20371350 (25):
- RANBP1 (RAN binding protein 1)
- IFNAR1 (interferon alpha and beta receptor subunit 1)
- DDX3X (DEAD-box helicase 3 X-linked)
- REST (RE1 silencing transcription factor)
- XPOT (exportin for tRNA)
- SLC7A2 (solute carrier family 7 member 2)
- SVIP (small VCP interacting protein)
- SIX4 (SIX homeobox 4)
- ETS2 (ETS proto-oncogene 2, transcription factor)
- BCOR (BCL6 corepressor)
- TM9SF3 (transmembrane 9 superfamily member 3)
- TRMT112 (tRNA methyltransferase activator subunit 11-2)
- TNRC18P2 (trinucleotide repeat containing 18 pseudogene 2)
- STX7 (syntaxin 7)
- LBR (lamin B receptor)
- NUP50 (nucleoporin 50)
- ZRANB1 (zinc finger RANBP2-type containing 1)
- HAUS8 (HAUS augmin like complex subunit 8)
- KLHL15 (kelch like family member 15)
- HUWE1 (HECT, UBA and WWE domain containing E3 ubiquitin protein ligase 1)
- SNHG32 (small nucleolar RNA host gene 32)
- TCERG1 (transcription elongation regulator 1)
- CCDC80 (coiled-coil domain containing 80)
- EXOC8 (exocyst complex component 8)
- POU2F1 (POU class 2 homeobox 1)

Weak evidence from PAR-CLIP, PMID 21572407 (46):
- DUSP8 (dual specificity phosphatase 8)
- RBM7 (RNA binding motif protein 7)
- ZNF275 (zinc finger protein 275)
- SLC39A6 (solute carrier family 39 member 6)
- FKBP1A (FKBP prolyl isomerase 1A)
- ZFP30 (ZFP30 zinc finger protein)
- GTF2B (general transcription factor IIB)
- TRIM4 (tripartite motif containing 4)
- PPP1R15B (protein phosphatase 1 regulatory subunit 15B)
- SNX5 (sorting nexin 5)
- STOX2 (storkhead box 2)
- RGMB (repulsive guidance molecule BMP co-receptor b)
- TGIF1 (TGFB induced factor homeobox 1)
- SGPP2 (sphingosine-1-phosphate phosphatase 2)
- TRIAP1 (TP53 regulated inhibitor of apoptosis 1)
- HNRNPA0 (heterogeneous nuclear ribonucleoprotein A0)
- OSBP2 (oxysterol binding protein 2)
- RECK (reversion inducing cysteine rich protein with kazal motifs)
- VGLL2 (vestigial like family member 2)
- ZNF556 (zinc finger protein 556)
- APIP (APAF1 interacting protein)
- TPD52 (tumor protein D52)
- MBNL2 (muscleblind like splicing regulator 2)
- PRR14L (proline rich 14 like)
- HNRNPU (heterogeneous nuclear ribonucleoprotein U)
- KLF6 (KLF transcription factor 6)
- ANXA5 (annexin A5)
- SNRPD3 (small nuclear ribonucleoprotein D3 polypeptide)
- PMEPA1 (prostate transmembrane protein, androgen induced 1)
- RREB1 (ras responsive element binding protein 1)
- ARK2N (arkadia (RNF111) N-terminal like PKA signaling regulator 2N)
- CSDE1 (cold shock domain containing E1)
- CA8 (carbonic anhydrase 8 (inactive))
- ZNF267 (zinc finger protein 267)
- AGO3 (argonaute RISC catalytic component 3)
- PIK3CG (phosphatidylinositol-4,5-bisphosphate 3-kinase catalytic subunit gamma)
- SC5D (sterol-C5-desaturase)
- LEPROT (leptin receptor overlapping transcript)
- ANKRD33B (ankyrin repeat domain 33B)
- DDX52 (DExD-box helicase 52)
- CRK (CRK proto-oncogene, adaptor protein)
- APOL6 (apolipoprotein L6)
- ZHX3 (zinc fingers and homeoboxes 3)
- CDK1 (cyclin dependent kinase 1)
- LIN28B (lin-28 RNA binding posttranscriptional regulator B)
- KIF3B (kinesin family member 3B)

Weak evidence from PAR-CLIP, PMID 22012620 (7):
HIVEP1, SLC7A11, MIER1, GTF2A1, CPEB2, ITPKB, MEAF6

Weak evidence from PAR-CLIP, PMID 22100165 (11):
- RGS17 (regulator of G protein signaling 17)
- RSF1 (remodeling and spacing factor 1)
- PHF6 (PHD finger protein 6)
- POLR1B (RNA polymerase I subunit B)
- TRAF6 (TNF receptor associated factor 6)
- ZNHIT6 (zinc finger HIT-type containing 6)
- KLHL23 (kelch like family member 23)
- CHML (CHM like Rab escort protein)
- HSPA14 (heat shock protein family A (Hsp70) member 14)
- ARHGAP29 (Rho GTPase activating protein 29)
- CADM2 (cell adhesion molecule 2)

Weak evidence from PAR-CLIP, PMID 22291592 (1):
- FAM76A (family with sequence similarity 76 member A)

Weak evidence from PAR-CLIP, PMID 23446348 (94):
CD55, ITPRIPL2, TFDP1, SLC24A2, GPR141, ARSJ, GSK3B, MYBPC1, EMC7, PLEKHA6, RAB3B, TPPP, CABP4, MGAT4C, PLEKHA3, ELF2, NTRK3, NRIP1, LDHA, XRN1, CCDC38, DGKG, ZNF318, TMCO1, NABP1,
ZBTB20, TRPM6, LARP1, ZNF609, ZER1, ZXDA, ACER3, SCIN, ITPRIPL1, RAB11FIP1, KHSRP, RSBN1, NDST1, TNFSF9, ZNF516, TENT4B, DDX55, PRKCD, VEGFA, GPATCH11, GRID1, PHACTR2, MYBL1, POT1, PRKD3,
EIF2B1, H3C2, BTG3, C1orf50, CUL2, FZD5, SLC25A27, POU2F2, SENP3, MAP3K12, KLHL9, CLEC2D, UHMK1, SYP, DCLRE1C, TRIM2, HSPA13, HOXA11, ZBED3, LRRC63, AMER1, YWHAZ, CYP4F11, SP1, SLC8A1,
SRP72, AJAP1, USP25, LDLR, ZNF608, RC3H1, ETV6, MLLT3, ABCF1, CREBZF, CNOT6, ADCY9, COPS8, SULT1B1, KLF7, FBXL3, LRP6, F2RL1, ABHD18

Weak evidence from PAR-CLIP, PMID 23592263 (11):
- PDHX (pyruvate dehydrogenase complex component X)
- ZNF507 (zinc finger protein 507)
- DUSP7 (dual specificity phosphatase 7)
- USP6NL (USP6 N-terminal like)
- THBS1 (thrombospondin 1)
- TNPO1 (transportin 1)
- MCFD2 (multiple coagulation factor deficiency 2, ER cargo receptor complex subunit)
- LAPTM4A (lysosomal protein transmembrane 4 alpha)
- NUFIP2 (nuclear FMR1 interacting protein 2)
- GRPEL2 (GrpE like 2, mitochondrial)
- LYSMD3 (LysM domain containing 3)

Weak evidence from PAR-CLIP, PMID 24398324 (3):
- RPSA2 (ribosomal protein SA 2)
- SLC46A3 (solute carrier family 46 member 3)
- BLTP1 (bridge-like lipid transfer protein family member 1)

Weak evidence from PAR-CLIP, PMID 27292025 (1):
OSTM1

microRNA: hsa-miR-410-3p
